Pathway figure: Functional and clinical characteristics of focal adhesion kinases in cancer progression
Paper: Functional and clinical characteristics of focal adhesion kinases in cancer progression. Zhaoyu Zhang, et al. Front Cell Dev Biol. 2022;10:1040311. PMC9666724, F6
Candidate Homo sapiens genes, from OCR of the figure and alias matching: EGFR, RHOA, LATS1, LATS2, HDAC1, HDAC2

Caption: A molecular target for combination therapy with FAK inhibitors. FAK supports a variety of oncogenic processes and is beneficial in combination with a variety of available antitumor agents. In RAS-mutated or RAF-mutated cancer cells, blocking the RAS-RAF-MEK pathway with RAF or MEK inhibitors activates FAK and promotes cell survival by reactivating ERK signaling. Activated FAK in diffuse gastric cancer and uveal melanoma attenuates the negative regulation of the transcriptional activator YAP by large tumor suppressor 1 and 2 (LATS1/2). FAK activity can promote nuclear translocation of YAP, and combinations of FAK inhibitors with inhibitors of YAP expression [e.g., histone deacetylase (HDAC) inhibitors] or transcriptional activity may be required to enhance inhibition of oncogenic YAP signaling (; ). Inhibition of RHOA or FAK selectively induces mutant KRAS cell death in non-small cell lung cancer studies (). In breast cancer sRc-3Δ4, a splice isoform of the oncogene was found to be a signaling adapter linking EGFR and FAK and promoting EGF-induced phosphorylation of FAK and c-Src (). FAK inhibitors also play a role in epigenetics (), and radiation treatment in combination with FAK inhibitors affects the immune microenvironment surrounding the tumor (). The small GTPase, RAS homolog family member A (RHOA), regulates the actin cytoskeleton. ECM, extracellular matrix; GPCR, G protein-coupled receptor.
